One subsystem of Curated model of A. baumannii ATCC 19606 (BioModels MODEL2406250008), a genome-scale metabolic model of Acinetobacter baumannii ATCC 19606 = CIP 70.34 = JCM 6841: 14 reactions and 18 genes.

1. ATP:NAD+ 2'-phosphotransferase, EC 2.7.1.23
   NAD+ + ATP => NADP+ + ADP  (cytoplasm)
   Genes: PROKKA_02344

2. NADPH:NAD+ oxidoreductase, EC 1.6.1.1, 1.6.1.2, 1.6.1.3
   NADP+ [cytoplasm] + NADH [cytoplasm] + External H+ [extracellular] => NADPH [cytoplasm] + NAD+ [cytoplasm] + H+ [cytoplasm]
   Genes: (PROKKA_00574 and PROKKA_00573 and PROKKA_00575) or PROKKA_02220

3. ATP:nicotinamide-nucleotide adenylyltransferase, EC 2.7.7.1, 2.7.7.18
   ATP + Nicotinamide D-ribonucleotide => Diphosphate + NAD+  (cytoplasm)
   Genes: PROKKA_02024

4. L-aspartate:oxygen oxidoreductase, EC 1.4.3.16
   L-Aspartate + Oxygen => Iminoaspartate + Hydrogen peroxide  (cytoplasm)
   Genes: PROKKA_02043

5. glycerone phosphate:iminosuccinate alkyltransferase (cyclizing), EC 2.5.1.72
   Iminoaspartate + Glycerone phosphate => Quinolinate + Orthophosphate + 2 H2O  (cytoplasm)
   Genes: PROKKA_00485

6. Nicotinate-nucleotide:pyrophosphate phosphoribosyltransferase (carboxylating), EC 2.4.2.19
   Quinolinate + 5-Phospho-alpha-D-ribose 1-diphosphate => Nicotinate D-ribonucleotide + CO2 + Diphosphate  (cytoplasm)
   Genes: PROKKA_01062

7. ATP:nicotinamide-nucleotide adenylyltransferase, EC 2.7.7.1, 2.7.7.18
   Nicotinate D-ribonucleotide + ATP => Diphosphate + Deamino-NAD+  (cytoplasm)
   Genes: PROKKA_02024 or PROKKA_02024

8. Deamido-NAD+:L-glutamine amido-ligase (AMP-forming), EC 6.3.5.1
   Deamino-NAD+ + ATP + L-Glutamine + H2O => NAD+ + AMP + Diphosphate + L-Glutamate  (cytoplasm)
   Genes: PROKKA_00087

9. nicotinamide-D-ribonucleotide:diphosphate phospho-alpha-D-ribosyltransferase, EC 2.4.2.12
   Diphosphate + Nicotinamide D-ribonucleotide <=> 5-Phospho-alpha-D-ribose 1-diphosphate + Nicotinamide  (cytoplasm)
   Genes: PROKKA_02851

10. 5-phospho-alpha-D-ribose 1-diphosphate:nicotinate ligase (ADP, diphosphate-forming), EC 6.3.4.21
   ATP + 2 H2O + Nicotinate + 5-Phospho-alpha-D-ribose 1-diphosphate => Nicotinate D-ribonucleotide + Diphosphate + ADP + Orthophosphate  (cytoplasm)
   Genes: PROKKA_01279

11. Nicotinamide amidohydrolase, EC 3.5.1.19
   Nicotinamide + H2O => Nicotinate + Ammonia  (cytoplasm)
   Genes: PROKKA_01317

12. Peroxidase, EC 1.2.3.1
   2 Hydrogen peroxide => 2 H2O + Oxygen  (cytoplasm)
   Genes: PROKKA_03693 or PROKKA_01281 or PROKKA_03760 or PROKKA_00720

13. L-aspartate:NADP+ oxidoreductase (deaminating), EC 1.4.1.21
   L-Aspartate + NADP+ => Iminoaspartate + NADPH + H+  (cytoplasm)
   Genes: PROKKA_00218

14. L-aspartate:NAD+ oxidoreductase (deaminating), EC 1.4.1.21
   L-Aspartate + NAD+ => Iminoaspartate + NADH + H+  (cytoplasm)
   Genes: PROKKA_00218

Subsystem: Nicotinate and nicotinamide metabolism; rn01100 Metabolic pathways